Pathway figure: Iron Overload and Altered Iron Metabolism in Ovarian Cancer
Paper: Iron Overload and Altered Iron Metabolism in Ovarian Cancer. Stephanie Rockfield, et al. Biol Chem. ;398(9):995-1007. PMC5545069, F2
Text mining of the figure suggests these Homo sapiens genes: STEAP3, PCBP1, NCOA4

Caption: Iron bound transferrin is endocytosed into the cell via CD71. Iron is then reduced by STEAP3 from the Fe+3 to Fe+2 state, which then is shuttled out of the endosome via DMT1. Holo-transferrin and CD71 are recycled back to the cell surface. Non-transferrin bound iron may also be reduced to Fe+2 by DCYTB and transported into the cell by DMT1. Intracellular redox active iron may then be used for metabolic processes, formation of iron-sulphur clusters, or shuttled into the mitochondria for heme synthesis. If intracellular iron is in excess, it can be stored (via the chaperone protein PCBP1) in the ferritin storage complex. When needed, iron can then be released from the ferritin complex through the process of ferritinophagy, mediated by NCOA4. Iron may also be exported from the cell by FPN1, following oxidation to Fe+3 by HEPH.
